ITGB2+ITGAD
Organism: Homo sapiens

Ligands in cell-cell communication lists:
- ICAM3 (Intercellular adhesion molecule 3): listed by CellPhoneDB v5, ICELLNET v2; Adhesion by ICAM; ligand-receptor; Cell adhesion; PMID 8777714
- VCAM1 (Vascular cell adhesion protein 1): listed by CellPhoneDB v5, ICELLNET v2; Adhesion by VCAM; ligand-receptor; Cell adhesion; PMID 16943205